AS1, transcription factor AS1 (Arabidopsis thaliana)
====================================================

Lipid-related gene in the LIPID MAPS Proteome Database (LMP011360). Gene ID 818340. UniProt O80931.

Synonyms: ARABIDOPSIS PHANTASTICA-LIKE 1; AS1; ASYMMETRIC LEAVES 1; ATMYB91; ATPHAN; F13M22.13; F13M22_13; MYB DOMAIN PROTEIN 91; MYB91
Alternate names: transcription factor AS1
Summary: Encodes a MYB-domain protein involved in specification of the leaf proximodistal axis. Mutation results in lobed and dissected leaves with a characteristic asymmetry. Homologous to the Antirrhinum PHANTASTICA (PHAN) and maize ROUGH SHEATH2 (RS2) genes Asymmetric placement of auxin response at the distal leaf tip precedes visible asymmetric leaf growth. Acts alongside AXR1 to exclude BP expression in leaves and with PIN1 to repress BP and promote lateral organ growth. Interacts physically with AS2 to form a complex that binds to the BP promoter and silences BP. Also functions as a regulator of the plant immune response.
Function: Transcription factor required for normal cell differentiation. Positively regulates LATERAL ORGAN BOUNDARIES (LOB) within the shoot apex, and the class III HD-ZIP genes REV, PHB, and PHV. Interacts directly with ASYMMETRIC LEAVES 2 (LBD6/AS2) to repress the knox homeobox genes BP/KNAT1, KNAT2, and KNAT6 and the abaxial determinants ARF3/ETT, KAN2 and YAB5. May act in parallel with the RDR6-SGS3-AGO7 pathway, an endogenous RNA silencing pathway, to regulate the leaf morphogenesis. {ECO:0000269 PubMed:11076771, ECO:0000269 PubMed:11140682, ECO:0000269 PubMed:11882937, ECO:0000269 PubMed:12750468, ECO:0000269 PubMed:16006579, ECO:0000269 PubMed:16699177, ECO:0000269 PubMed:17395603, ECO:0000269 PubMed:17559509}.
Induction: Expression of AS1 in stem cells of the shoot apical meristem is prevented by SHOOT MERISTEMLESS (STM). Expression is activated by GTE6 during leaf morphogenesis. {ECO:0000269 PubMed:16166385}.
Similarity: Contains 2 HTH myb-type DNA-binding domains. {ECO:0000255 PROSITE-ProRule:PRU00625}.
Subcellular Location: Nucleus {ECO:0000255 PROSITE- ProRule:PRU00625}.
Subunit: Homodimer. Interacts with LBD6/AS2, HIRA, a probable histone chaperone, and RIK, a predicted RNA binding protein. {ECO:0000269 PubMed:12750468, ECO:0000269 PubMed:12874130, ECO:0000269 PubMed:16243907}.
Tissue Specificity: Expressed in roots, stems, leaves, flowers, siliques and in lateral organ promordia. Found in the inner domain between the adaxial and abaxial domains of leaves. {ECO:0000269 PubMed:17559509}.
GO function: DNA binding (IPI); chromatin binding (IEA); protein homodimerization activity (IPI); sequence-specific DNA binding transcription factor activity (ISS)
GO process: asymmetric cell division (IMP); defense response to bacterium (IMP); defense response to fungus (IMP); leaf formation (IGI); leaf morphogenesis (IMP); negative regulation of transcription, DNA-templated (IDA); polarity specification of adaxial/abaxial axis (IMP); regulation of innate immune response (IMP); response to auxin (IEP); response to cadmium ion (IEP); response to gibberellin (IEP); response to jasmonic acid (IEP); response to salicylic acid (IEP); response to salt stress (IEP); response to virus (IMP); transcription, DNA-templated (IEA)
GO component: condensed chromosome (IDA); nucleolus (IDA); nucleus (IDA)
Domains: Homeodomain-like; Myb domain; SANT/Myb domain